UDP-galactose (cpd00043) in ModelSEED biochemistry

formula C15H22N2O17P2, charge -2, mass 564.0; SMILES O=c1ccn([C@@H]2O[C@H](COP(=O)([O-])OP(=O)([O-])OC3O[C@H](CO)[C@H](O)[C@H](O)[C@H]3O)[C@@H](O)[C@H]2O)c(=O)[nH]1; InChIKey HSCJRCZFDFQWRP-LNYDKVEPSA-L

Synonyms: UDP-D-galactopyranose; UDP-D-galactose; UDPgalactose; Uridene diphosphate galactose; uridine diphosphate galactose

KEGG C00052, G10609; MetaCyc UDP-GALACTOSE; BiGG udpgal

Formed in:
- UDP-glucose <=> UDP-galactose (rxn00214, EC 5.1.3.2)
- UTP + H+ + D-Galactose 1-phosphate <=> PPi + UDP-galactose (rxn00355, EC 2.7.7.10)
- UDP-glucose + D-Galactose 1-phosphate <=> UDP-galactose + Glucose-1-phosphate (rxn00701, EC 2.7.7.12)
- UDP => UDP-galactose (rxn05852, EC 2.4.1.-, 2.4.1.205)
- UDP + H+ + TGDG <=> UDP-galactose + DGDG (rxn06849)
- UDP + H+ + Gal-alpha1->3(Fuc-alpha1->2)Gal-beta1->3GlcNAc-beta1->3LacCer <=> UDP-galactose + Fuc-alpha1->2Gal-beta1->3GlcNAc-beta1->3Gal-beta1->4Glc-beta1-1'Cer (rxn06856)
- UDP-galactose [inside] <=> UDP-galactose [outside] (rxn09349)
- D-Galactose 1-phosphate + UDP-GLUCOSE <=> UDP-galactose + Glucose-1-phosphate (rxn19753, EC 2.7.7.12)
- UDP-GLUCOSE <=> UDP-galactose (rxn27412, EC 5.1.3.2)
- UDP-galactose [inside] + UMP [outside] <=> UDP-galactose [outside] + UMP [inside] (rxn34414)
- UTP + H+ + alpha-L-galactose-1-phosphate <=> PPi + UDP-galactose (rxn35669, EC 2.7.7.64)
- UDP + 1-18:1-2-16:0-digalactosyldiacylglycerol => UDP-galactose + 5 H+ + 1-(9Z,12Z-octadecadienoyl)-2-(7Z,10Z-hexadecadienoyl)-3-O-beta-D-galactosyl-sn-glycerol (rxn38921, EC 2.4.1.241)
- UDP + 1-18:2-2-16:0-digalactosyldiacylglycerol => UDP-galactose + 7 H+ + 1-(9Z,12Z,15Z-octadecatrienoyl)-2-(7Z,10Z,13Z-hexadecatrienoyl)-3-O-beta-D-galactosyl-sn-glycerol (rxn38927, EC 2.4.1.241)
- UDP + 1-18:3-2-16:0-digalactosyldiacylglycerol => UDP-galactose + 5 H+ + 1-(9Z,12Z,15Z-octadecatrienoyl)-2-(7Z,10Z,13Z-hexadecatrienoyl)-3-O-beta-D-galactosyl-sn-glycerol (rxn38928, EC 2.4.1.241)
- UDP + 1-16:0-2-18:2-digalactosyldiacylglycerol => UDP-galactose + 7 H+ + 1-(9Z,12Z,15Z-octadecatrienoyl)-2-(7Z,10Z,13Z-hexadecatrienoyl)-3-O-beta-D-galactosyl-sn-glycerol (rxn38929, EC 2.4.1.241)
- UDP + 1-16:0-2-18:3-digalactosyldiacylglycerol => UDP-galactose + 5 H+ + 1-(9Z,12Z,15Z-octadecatrienoyl)-2-(7Z,10Z,13Z-hexadecatrienoyl)-3-O-beta-D-galactosyl-sn-glycerol (rxn38930, EC 2.4.1.241)
- UDP + 1-18:1-2-16:0-digalactosyldiacylglycerol => UDP-galactose + 5 H+ + 1-(9Z,12Z,15Z-octadecatrienoyl)-2-(7Z-hexadecenoyl)-3-O-beta-D-galactosyl-sn-glycerol (rxn38944, EC 2.4.1.241)
- UDP + 1-18:1-2-16:0-digalactosyldiacylglycerol => UDP-galactose + 7 H+ + 1-(9Z,12Z,15Z-octadecatrienoyl)-2-(7Z,10Z-hexadecadienoyl)-3-O-beta-D-galactosyl-sn-glycerol (rxn38954, EC 2.4.1.241)
- UDP + 1-18:2-2-16:0-digalactosyldiacylglycerol => UDP-galactose + 5 H+ + 1-(9Z,12Z,15Z-octadecatrienoyl)-2-(7Z,10Z-hexadecadienoyl)-3-O-beta-D-galactosyl-sn-glycerol (rxn38955, EC 2.4.1.241)
- UDP + 1-16:0-2-18:2-digalactosyldiacylglycerol => UDP-galactose + 5 H+ + 1-(9Z,12Z,15Z-octadecatrienoyl)-2-(7Z,10Z-hexadecadienoyl)-3-O-beta-D-galactosyl-sn-glycerol (rxn38957, EC 2.4.1.241)
- UDP + 1-18:1-2-16:0-digalactosyldiacylglycerol => UDP-galactose + 5 H+ + 1-(9Z-octadecenoyl)-2-(7Z,10Z,13Z-hexadecatrienoyl)-3-O-beta-D-galactosyl-sn-glycerol (rxn38959, EC 2.4.1.241)
- UDP + 1-18:1-2-16:0-digalactosyldiacylglycerol => UDP-galactose + 7 H+ + 1-(9Z,12Z-octadecadienoyl)-2-(7Z,10Z,13Z-hexadecatrienoyl)-3-O-beta-D-galactosyl-sn-glycerol (rxn38964, EC 2.4.1.241)
- UDP + 1-18:2-2-16:0-digalactosyldiacylglycerol => UDP-galactose + 5 H+ + 1-(9Z,12Z-octadecadienoyl)-2-(7Z,10Z,13Z-hexadecatrienoyl)-3-O-beta-D-galactosyl-sn-glycerol (rxn38965, EC 2.4.1.241)
- UDP + 1-16:0-2-18:2-digalactosyldiacylglycerol => UDP-galactose + 5 H+ + 1-(9Z,12Z-octadecadienoyl)-2-(7Z,10Z,13Z-hexadecatrienoyl)-3-O-beta-D-galactosyl-sn-glycerol (rxn38967, EC 2.4.1.241)
- UDP + H+ + TGDG <=> UDP-galactose + 2,3-Di-O-acyl-1-O-(6-O-alpha-D-galactosyl-beta-D-galactosyl)-D- glycerol (rxn39481)
- UDP + H+ + alpha-D-Gal-(1->3)-(alpha-L-Fuc-(1->2))-beta-D-Gal-(1->3)-alpha-D-GalNAc-(1->3)-alpha-D-GalNAc-diphospho-ditrans,octacis-undecaprenol => UDP-galactose + alpha-L-Fuc-(1->2)-beta-D-Gal-(1->3)-alpha-D-GalNAc-(1->3)-alpha-D-GalNAc-diphospho-ditrans,octacis-undecaprenol (rxn40237, EC 2.4.1.309)
Consumed in:
- H2O + 2 NAD + UDP-galactose <=> 2 NADH + 3 H+ + UDPgalacturonate (rxn00354, EC 1.1.1.-)
- D-Glucose + UDP-galactose <=> UDP + H+ + LACT (rxn00356, EC 2.4.1.22)
- UDP-N-acetylglucosamine + UDP-galactose <=> H+ + UMP + UDP-N-acetyl-6-(D-galactose-1-phospho)-D-glucosamine (rxn00357, EC 2.7.8.18)
- UDP-galactose <=> UDP-D-galacto-1,4-furanose (rxn00358, EC 5.4.99.9)
- UDP-galactose + Sucrose <=> UDP + H+ + Planteose (rxn00581, EC 2.4.1.167)
- UDP-galactose + Glycerol-3-phosphate <=> UDP + H+ + 2-(alpha-D-Galactosyl)-sn-glycerol 3-phosphate (rxn00618, EC 2.4.1.137)
- UDP-galactose + Glycerol-3-phosphate <=> UDP + H+ + alpha-D-Galactosyl-(1,1')-sn-glycerol 3-phosphate (rxn00619, EC 2.4.1.96)
- UDP-galactose + L-Inositol <=> UDP + H+ + Galactinol (rxn00888, EC 2.4.1.123)
- UDP-galactose + N-Acetyl-D-glucosamine <=> UDP + H+ + N-Acetyllactosamine (rxn00896, EC 2.4.1.90)
- UDP-galactose + Ceramide <=> UDP + H+ + Cerebroside (rxn01090, EC 2.4.1.47)
- UDP-galactose + Undecaprenylphosphate <=> UMP + alpha-D-Galactosyl-diphosphoundecaprenol (rxn01119, EC 2.7.8.6)
- UDP-galactose + Sphingoid <=> UDP + H+ + Psychosine (rxn01413, EC 2.4.1.23)
- UDP-galactose + Glucocerebroside <=> UDP + H+ + LacCer (rxn02408, EC 2.4.1.274)
- UDP-galactose + 5-Hydroxylysine <=> UDP + H+ + Procollagen 5-(D-galactosyl)-L-lysine (rxn02423, EC 2.4.1.50)
- UDP-galactose + LacCer <=> UDP + H+ + Trihexosylceramide (rxn02491, EC 2.4.1.228)
- UDP-galactose + Cerebroside <=> UDP + H+ + Digalactosylceramide (rxn02820, EC 2.4.1.-)
- UDP-galactose + Indole-3-acetyl-myo-inositol <=> UDP + H+ + 5-O-(Indol-3-ylacetyl-myo-inositol) D-galactoside (rxn03010, EC 2.4.1.156)
- UDP-galactose + N-Acetyl-beta-D-glucosaminyl-glycopeptide <=> UDP + H+ + beta-D-Galactosyl-1,4-N-acetyl-beta-D-glucosaminylglycopeptide (rxn03100, EC 2.4.1.38)
- UDP-galactose + N-Acetyllactosamine <=> UDP + H+ + alpha-D-Galactosyl-1,3-beta-D-galactosyl-1,4-N-acetyl-D-glucosamine (rxn03123, EC 2.4.1.87)
- UDP-galactose + beta-D-Galactosyl-beta-1,4-N-acetyl-D-glucosaminylglycopeptide <=> UDP + H+ + alpha-D-Galactosyl-1,3-D-galactosylbeta-1,4-N-acetyglucosaminyl- glycopeptide (rxn03158, EC 2.4.1.87)
- UDP-galactose + Ceramidetrihexoside <=> UDP + H+ + Lc4Cer (rxn03162, EC 2.4.1.86)
- UDP-galactose + GD2 <=> UDP + H+ + GD1b (rxn03460, EC 2.4.1.62)
- UDP-galactose + GA2 <=> UDP + H+ + CPD-19631 (rxn03461, EC 2.4.1.62)
- UDP-galactose + Luteolin => UDP + H+ + Trifolin (rxn04623, EC 2.4.1.234)
- UDP-galactose + LPS <=> UDP + 3-alpha-D-Galactosyl-[lipopolysaccharide glucose] (rxn06068, EC 2.4.1.44)
- UDP-galactose + 1,2-Diacyl-sn-glycerol <=> UDP + H+ + MGDG (rxn06220, EC 2.4.1.46)
- UDP-galactose + beta-D-Galactosyl-1,4-N-acetyl-D-glucosaminyl-R <=> UDP + H+ + alpha-D-Galactosyl-1,3-beta-D-galactosyl-1,4-N-acetyl-D- glucosaminyl-R (rxn06244, EC 2.4.1.87)
- UDP-galactose + Galactogen <=> UDP + H+ + 1,6-beta-D-Galactosylgalactogen (rxn06452, EC 2.4.1.205)
- UDP-galactose + Glycosaminoglycan <=> UDP + D-Galactosylglycosaminoglycan (rxn06544, EC 2.4.1.74)
- UDP-galactose + 2-(2-Hydroxyacyl)sphingosine <=> UDP + H+ + 1-(beta-D-Galactosyl)-2-(2-hydroxyacyl)sphingosine (rxn06653, EC 2.4.1.45)
- UDP-galactose + D-Galactosyl-1,4-beta-D-glucosyl-R <=> UDP + H+ + D-Galactosyl-1,3-beta-D-galactosyl-1,4-beta-D-glucosyl-R (rxn06690, EC 2.4.1.179)
- UDP-galactose + MGDG <=> UDP + H+ + DGDG (rxn06700, EC 2.4.1.241)
- UDP-galactose + alpha-L-Fucosyl-(1->2)-D-galactosyl-R <=> UDP + H+ + alpha-D-galactosyl-(1,3)-[alpha-L-fucosyl-(1,2)]-D-galactoside (rxn06722, EC 2.4.1.37)
- UDP-galactose + GM2 <=> UDP + H+ + GM1 (rxn06749, EC 2.4.1.62)
- UDP-galactose + Lc4Cer <=> UDP + Ceramidepentasaccharide (rxn06754)
- H2O + UDP-galactose => 2 H+ + UMP + D-Galactose 1-phosphate (rxn09348, EC 3.6.1.45)
- 2 UDP-glucose + UDP-galactose + ADP-D-glycero-D-manno-heptose + ADP-L-glycero-D-manno-heptose + KDO-lipidIV-A-HP + ADP-L-glycero-D-manno-heptose-7-phosphate <=> 3 ADP + 3 UDP + core-lps-hp (rxn10909)
- UDP-glucose + 2 UDP-N-acetylglucosamine + 2 UDP-galactose + 3 GDP-L-fucose + ADP-D-glycero-D-manno-heptose + core-lps-hp <=> ADP + 5 UDP + 3 GDP + LipopolysacharideHpspecific (rxn10920)
- 5.5 UDP-glucose + UDP-galactose + 5.6 dTDP-rhamnose <=> 6.5 UDP + 5.6 dTDP + POLYS (rxn11301)
- 9.76 UDP-galactose + 6.08 D-Alanine + (glycerol phosphate)(16) <=> 9.76 UDP + D-alanyl-D-galactosyl-poly(glycerol phosphate) (rxn11314)
- ATP + 3 UDP-galactose + UDP-N-acetyl-D-galactosamine + ADP-D-glycero-D-manno-heptose + Kdo8N-lipid (A) <=> 2 ADP + 3 UDP + 6 H+ + UMP + lps (S. oneidensis MR-1) (rxn13721)
- UDP-galactose + Pseudomonas aeruginosa LPS core precursor 2+KDO2-lipidA <=> UDP + Pseudomonas aeruginosa LPS core precursor 3+KDO2-lipidA (rxn13866)
- UDP-galactose + beta-D-Glucose <=> UDP + H+ + beta-Lactose (rxn15047, EC 2.4.1.22)
- UDP-galactose + alpha-D-Glucose <=> UDP + H+ + beta-Lactose (rxn15048, EC 2.4.1.22)
- UDP-galactose + N-Acetyl-beta-D-glucosamine <=> UDP + H+ + N-Acetyllactosamine (rxn15159, EC 2.4.1.90)
- UDP-galactose + beta-D-Glucose <=> UDP + H+ + LACT (rxn15570, EC 2.4.1.22)
- UDP-galactose + alpha-D-Glucose <=> UDP + H+ + LACT (rxn15571, EC 2.4.1.22)
- UDP-galactose + Soyasapogenol B 3-O-D-glucuronide <=> UDP + H+ + Soyasaponin III (rxn16599, EC 2.4.1.272)
- UDP-galactose + CPD-8573 <=> UDP + H+ + BETA-D-GALACTOSYL-ETCETERA-GALACTOSAMINY (rxn17506, EC 2.4.1.122)
- UDP-galactose + Core-Protein-L-Ser-Xyl <=> UDP + H+ + CPD-8202 (rxn17511, EC 2.4.1.133)
- UDP-galactose + CPD-8202 <=> UDP + H+ + Gal-Gal-Xyl-Proteins (rxn17513, EC 2.4.1.134)
- UDP-galactose + B-D-Gal-14-B-D-NAcGln-Glglycopeptides <=> UDP + H+ + ALPHA-D-GALACTOSYL-ETCETERA-GLUCOSAMINYL (rxn17531, EC 2.4.1.87)
- UDP-galactose + Lactosyl-Ceramides <=> UDP + H+ + Trihexosylceramide (rxn17579, EC 2.4.1.228)
- UDP-galactose + GLYCOPROTEIN-ETCETERA-GALACTOSE <=> UDP + H+ + Galactosyl-fucosyl-galactosyl-R (rxn17593, EC 2.4.1.37)
- UDP-galactose + CPD-8595 <=> UDP + H+ + B-D-Gal-14-B-D-NAcGln-Glglycopeptides (rxn17594, EC 2.4.1.38)
- UDP-galactose + Lipopolysaccharides <=> UDP + 3-alpha-D-Galactosyl-[lipopolysaccharide glucose] (rxn17598, EC 2.4.1.44)
- UDP-galactose + 2-2-HYDROXYACYLSPHINGOSINE <=> UDP + H+ + 1-BETA-D-GALACTOSYL-2-2-HYDROXYACYLS (rxn17599, EC 2.4.1.45)
- UDP-galactose + 1,2-Diacyl-sn-glycerol <=> UDP + H+ + D-Galactosyl-12-diacyl-glycerols (rxn17600, EC 2.4.1.46)
- UDP-galactose + Ceramides <=> UDP + H+ + A-GALACTOSYLCERAMIDE (rxn17602, EC 2.4.1.47)
- UDP-galactose + Glycosaminoglycans <=> UDP + H+ + D-Galactosylglycosaminoglycans (rxn17613, EC 2.4.1.74)
- UDP-galactose + CPD-1100 <=> UDP + H+ + CPD-7188 (rxn19760, EC 2.4.1.62)
- UDP-galactose + PROCOLLAGEN-5-HYDROXY-L-LYSINE <=> UDP + H+ + PROCOLLAGEN-5-GALACTOSYLOXY-L-LYSINE (rxn20609, EC 2.4.1.50)
- UDP-galactose + N-Glycans <=> UDP + Galactose-beta-13-N-glycans (rxn21106)
- UDP-galactose + N-acetyl-beta-D-galactosaminyl-(1-3)-beta-D-galactosyl-(1-4)-beta-D-glucosyl-(1&harr,1)-ceramide <=> UDP + H+ + beta-D-galactosyl-(1,4)-N-acetyl-D-galactosaminyl-(1-3)-beta-D-galactosyl-1,4-D-glucosyl-(1&harr,1)-ceramide (rxn22398, EC 2.4.1.275)
- UDP-galactose + Glucosyl-Cermaides <=> UDP + H+ + Lactosyl-Ceramides (rxn22401, EC 2.4.1.274)
- UDP-galactose + Ceramidetrihexoside <=> UDP + H+ + Lactotetraosylceramides (rxn22636, EC 2.4.1.-)
- UDP-galactose + D-Galactosyl-12-diacyl-glycerols <=> UDP + H+ + Galactosyl-galactosyl-diacyl-glycerols (rxn22687, EC 2.4.1.241)
- UDP-galactose + 1-(9Z-octadecenoyl)-2-hexadecanoyl-3-O-beta-D-galactosyl-sn-glycerol <=> UDP + H+ + 1-18:1-2-16:0-digalactosyldiacylglycerol (rxn22688, EC 2.4.1.241)
- UDP-galactose + 1-(9Z,12Z-octadecadienoyl)-2-(7Z,10Z-hexadecadienoyl)-3-O-beta-D-galactosyl-sn-glycerol <=> UDP + H+ + 1-(9Z,12Z-octadecadienoyl)-2-(7Z,10Z-hexadecadienoyl)-3-O-[alpha-D-galactosyl-(1->6)-O-beta-D-galactosyl]-sn-glycerol (rxn22689, EC 2.4.1.241)
- UDP-galactose + 1-(9Z,12Z,15Z-octadecatrienoyl)-2-(7Z,10Z,13Z-hexadecatrienoyl)-3-O-beta-D-galactosyl-sn-glycerol <=> UDP + H+ + 1-(9Z,12Z,15Z-octadecatrienoyl)-2-(7Z,10Z,13Z-hexadecatrienoyl)-3-O-[alpha-D-galactosyl-(1->6)-O-beta-D-galactosyl]-sn-glycerol (rxn22690, EC 2.4.1.241)
- UDP-galactose + 1-(9Z,12Z-octadecadienoyl)-2-hexadecanoyl-3-O-beta-D-galactosyl-sn-glycerol <=> UDP + H+ + 1-18:2-2-16:0-digalactosyldiacylglycerol (rxn22691, EC 2.4.1.241)
- UDP-galactose + 1-(9Z,12Z,15Z-octadecatrienoyl)-2-hexadecanoyl-3-O-beta-D-galactosyl-sn-glycerol <=> UDP + H+ + 1-18:3-2-16:0-digalactosyldiacylglycerol (rxn22692, EC 2.4.1.241)
- UDP-galactose + 1-(9Z,12Z,15Z-octadecatrienoyl)-2-(7Z-hexadecenoyl)-3-O-beta-D-galactosyl-sn-glycerol <=> UDP + H+ + 1-(9Z,12Z,15Z-octadecatrienoyl)-2-(7Z-hexadecenoyl)-3-O-[alpha-D-galactosyl-(1->6)-O-beta-D-galactosyl]-sn-glycerol (rxn22693, EC 2.4.1.241)
- UDP-galactose + 1-(9Z,12Z,15Z-octadecatrienoyl)-2-(7Z,10Z-hexadecadienoyl)-3-O-beta-D-galactosyl-sn-glycerol <=> UDP + H+ + 1-(9Z,12Z,15Z-octadecatrienoyl)-2-(7Z,10Z-hexadecadienoyl)-3-O-[alpha-D-galactosyl-(1->6)-O-beta-D-galactosyl]-sn-glycerol (rxn22694, EC 2.4.1.241)
- UDP-galactose + 1-(9Z,12Z-octadecadienoyl)-2-(7Z,10Z,13Z-hexadecatrienoyl)-3-O-beta-D-galactosyl-sn-glycerol <=> UDP + H+ + 1-(9Z,12Z-octadecadienoyl)-2-(7Z,10Z,13Z-hexadecatrienoyl)-3-O-[alpha-D-galactosyl-(1->6)-O-beta-D-galactosyl]-sn-glycerol (rxn22695, EC 2.4.1.241)
- UDP-galactose + 1-18:0-2-18:1-monogalactosyldiacylglycerol <=> UDP + H+ + 1-18:0-2-18:1-digalactosyldiacylglycerol (rxn22696, EC 2.4.1.241)
- UDP-galactose + 1-18:0-2-18:2-monogalactosyldiacylglycerol <=> UDP + H+ + 1-18:0-2-18:2-digalactosyldiacylglycerol (rxn22697, EC 2.4.1.241)
- UDP-galactose + 1,2-(9Z-octadecenoyl)-3-O-beta-D-galactosyl-sn-glycerol <=> UDP + H+ + 1,2(9Z-octadecenoyl)-3-O-[alpha-D-galactosyl-(1->6)-O-beta-D-galactosyl]-sn-glycerol (rxn22698, EC 2.4.1.241)
- UDP-galactose + 1-18:0-2-18:3-monogalactosyldiacylglycerol <=> UDP + H+ + 1-18:0-2-18:3-digalactosyldiacylglycerol (rxn22699, EC 2.4.1.241)
- UDP-galactose + 1-(9Z-octadecenoyl)-2-(9Z,12Z-octadecadienoyl)-3-O-beta-D-galactosyl-sn-glycerol <=> UDP + H+ + 1-(9Z-octadecenoyl)-2-(9Z,12Z-octadecadienoyl)-3-O-[alpha-D-galactosyl-(1->6)-O-beta-D-galactosyl]-sn-glycerol (rxn22700, EC 2.4.1.241)
- UDP-galactose + 1-(9Z-octadecenoyl)-2-(9Z,12Z,15Z-octadecatrienoyl)-3-O-beta-D-galactosyl-sn-glycerol <=> UDP + H+ + 1-(9Z-octadecenoyl)-2-(9Z,12Z,15Z-octadecatrienoyl)-3-O-[alpha-D-galactosyl-(1->6)-O-beta-D-galactosyl]-sn-glycerol (rxn22701, EC 2.4.1.241)
- UDP-galactose + 1-20:0-2-18:3-monogalactosyldiacylglycerol <=> UDP + H+ + 1-20:0-2-18:3-digalactosyldiacylglycerol (rxn22702, EC 2.4.1.241)
- UDP-galactose + 1-(11Z-eicosenoyl)-2-(9Z,12Z-octadecadienoyl)-3-O-beta-D-galactosyl-sn-glycerol <=> UDP + H+ + 1-(11Z-eicosenoyl)-2-(9Z,12Z-octadecadienoyl)-3-O-[alpha-D-galactosyl-(1->6)-O-beta-D-galactosyl]-sn-glycerol (rxn22703, EC 2.4.1.241)
- UDP-galactose + 1-(11Z-eicosenoyl)-2-(9Z,12Z,15Z-octadecatrienoyl)-3-O-beta-D-galactosyl-sn-glycerol <=> UDP + H+ + 1-(11Z-eicosenoyl)-2-(9Z,12Z,15Z-octadecatrienoyl)-3-O-[alpha-D-galactosyl-(1->6)-O-beta-D-galactosyl]-sn-glycerol (rxn22704, EC 2.4.1.241)
- UDP-galactose + 1-(11Z,14Z-eicosadienoyl)-2-(9Z,12Z-octadecadienoyl)-3-O-beta-D-galactosyl-sn-glycerol <=> UDP + H+ + 1-(11Z,14Z-eicosadienoyl)-2-(9Z,12Z-octadecadienoyl)-3-O-[alpha-D-galactosyl-(1->6)-O-beta-D-galactosyl]-sn-glycerol (rxn22705, EC 2.4.1.241)
- UDP-galactose + 1-(11Z,14Z-eicosadienoyl)-2-(9Z,12Z,15Z-octadecatrienoyl)-3-O-beta-D-galactosyl-sn-glycerol <=> UDP + H+ + 1-(11Z,14Z-eicosadienoyl)-2-(9Z,12Z,15Z-octadecatrienoyl)-3-O-[alpha-D-galactosyl-(1->6)-O-beta-D-galactosyl]-sn-glycerol (rxn22706, EC 2.4.1.241)
- UDP-galactose + 1-(11Z,14Z,17Z-eicosatrienoyl)-2-(9Z,12Z,15Z-octadecatrienoyl)-3-O-beta-D-galactosyl-sn-glycerol <=> UDP + H+ + 1-(11Z,14Z,17Z-eicosatrienoyl)-2-(9Z,12Z,15Z-octadecatrienoyl)-3-O-[alpha-D-galactosyl-(1->6)-O-beta-D-galactosyl]-sn-glycerol (rxn22707, EC 2.4.1.241)
- UDP-galactose + soyasapogenol B-3-O-beta-glucuronide <=> UDP + H+ + Soyasaponin III (rxn22774, EC 2.4.1.272)
- UDP-galactose + Xyloglucans-Xylose <=> UDP + Xyloglucans-Galactose-2 (rxn22882)
- UDP-galactose + Xyloglucans-Galactose-2 <=> UDP + H+ + Xyloglucans-Galactose-23 (rxn22883)
- UDP-galactose + Xyloglucans-Galactose-3 <=> UDP + Xyloglucans-Galactose-23 (rxn22885)
- UDP-galactose + N,N'-diacetylbacillosaminyl-alpha1-diphospho-di-trans,octa-cis-undecaprenol <=> UDP + H+ + galactosaminyl-alpha1,3-N,N'-diacetylbacillosaminyl-alpha1-diphospho-di-trans,octa-cis-undecaprenol (rxn23573, EC 2.4.1.-)
- UDP-galactose + galactosaminyl-alpha1,3-N,N'-diacetylbacillosaminyl-alpha1-diphospho-di-trans,octa-cis-undecaprenol <=> UDP + H+ + (galactosaminyl)2-N,N'-diacetylbacillosaminyl-alpha1-diphospho-di-trans,octa-cis-undecaprenol (rxn23574, EC 2.4.1.-)
- UDP-galactose + D-chiro-Inositol <=> UDP + H+ + 2-O-alpha-D-galactopyranosyl-D-chiro-inositol (rxn24921, EC 2.4.1.-)
- UDP-galactose + D-chiro-Inositol <=> UDP + H+ + O-alpha-D-galactopyranosyl-(1->3)-1D-chiro-inositol (rxn24924, EC 2.4.1.-)
- UDP-galactose + Solanidine <=> UDP + H+ + beta-D-Galactopyranoside, (3beta)-solanid-5-en-3-yl (rxn25204, EC 2.4.1.-)
- UDP-galactose + Oleanoic acid 3-O-glucuronide <=> UDP + H+ + oleanolate 3-beta-D-glucuronoside-(3,1)-galactoside (rxn25288, EC 2.4.1.-)
- UDP-galactose + oleanolate 3-beta-D-glucuronoside-28-glucoside <=> UDP + H+ + oleanolate 3-beta-D-glucuronoside-(3,1)-galactoside-28-glucoside (rxn25292, EC 2.4.1.-)
- UDP-galactose + Xyloglucans-Xylose <=> UDP + Xyloglucans-Galactose-3 (rxn25587)
- UDP-galactose + Sucrose <=> UDP + H+ + alpha-D-Gal-(1->3)-alpha-D-Gal-(1->2)-beta-D-Fru (rxn25943, EC 2.4.1.-)
- UDP-galactose + glucosyl-(heptosyl)3-Kdo2-lipid A-bisphosphate <=> UDP + H+ + galactosyl-glucosyl-(heptosyl)3-Kdo2-lipid A-bisphosphate (rxn26112, EC 2.4.1.44)
- UDP-galactose + UDPglucuronate + GUANOSINE_DIPHOSPHATE_FUCOSE + UDP-GLUCOSE <=> colanic acid (rxn28712)
- 2 ATP + 2 UDP-glucose + UDP-N-acetylglucosamine + 2 UDP-galactose + kdo2-lipid a + 3 ADP-L-glycero-D-manno-heptose + undecaprenyl phosphate-4-amino-4-deoxy-L-arabinose + 0.04 Phosphatidylethanolamine (S. typhimurium) <=> 5 ADP + 5 UDP + 9 H+ + di-trans,poly-cis-Undecaprenyl phosphate + 0.04 1,2 diacylglycerol (S. typhimurium) + lipopolysaccharide core in salmonella (rxn30492)
- UDP-galactose + di-trans,poly-cis-Undecaprenyl phosphate <=> UMP + Undecaprenyl diphosphate galactose (rxn30536)
- UDP-galactose + Glucocerebroside <=> ADP + UDP + LacCer (rxn31672, EC 2.4.1.-)
- H2O + UDP-galactose + Glycerol-3-phosphate + 2 d <=> Phosphate + 2 CoA + MGDG + Uracil Diphosphate (rxn33922, EC 2.3.1.15, 2.3.1.51)
- H2O + 2 UDP-galactose + Glycerol-3-phosphate + 2 d <=> Phosphate + 2 CoA + 2,3-Di-O-acyl-1-O-(6-O-alpha-D-galactosyl-beta-D-galactosyl)-D- glycerol + 2 Uracil Diphosphate (rxn33923, EC 2.3.1.15, 2.3.1.51)
- UDP-galactose + Monogalactosyldiacylglycerol (1-(9Z)-octadecenoyl,2-hexadecanoyl, 18:1(9Z)/16:0) <=> UDP + H+ + Digalactosyldiacylglycerol (1-(9Z)-octadecenoyl,2-hexadecanoyl, 18:1(9Z)/16:0) (rxn34914)
- UDP-galactose + Monogalactosyldiacylglycerol (1-(9Z)-octadecenoyl,2-(9Z)-hexadecenoyl, 18:1(9Z)/16:1(9Z)) <=> UDP + H+ + Digalactosyldiacylglycerol (1-(9Z)-octadecenoyl,2-(9Z)-hexadecenoyl, 18:1(9Z)/16:1(9Z)) (rxn34915)
- UDP-galactose + 1,2-Diacyl-sn-glycerol (1-(9Z)-octadecenoyl,2-hexadecanoyl, 18:1(9Z)/16:0) <=> UDP + H+ + Monogalactosyldiacylglycerol (1-(9Z)-octadecenoyl,2-hexadecanoyl, 18:1(9Z)/16:0) (rxn34975)
- UDP-galactose + 1,2-Diacyl-sn-glycerol (1-(9Z)-octadecenoyl,2-(9Z)-hexadecenoyl, 18:1(9Z)/16:1(9Z)) <=> UDP + H+ + Monogalactosyldiacylglycerol (1-(9Z)-octadecenoyl,2-(9Z)-hexadecenoyl, 18:1(9Z)/16:1(9Z)) (rxn34976)
- UDP-galactose + Hyp(4-b1)Ara <=> UDP + Hyp(4-b1)Ara(2-a1)Gal (rxn35321)
- UDP-galactose + Hyp(4-b1)Ara(2-b1)Ara <=> UDP + Hyp(4-b1)Ara(2-b1)Ara(2-a1)Gal (rxn35322)
- UDP-galactose + Hyp(4-b1)Ara[(2-b1)Ara](3-a1)Gal <=> UDP + Hyp(4-b1)Ara(2-b1)Ara[(2-a1)Gal](3-a1)Gal (rxn35323)
- UDP-galactose + Hyp(4-b1)Ara[(2-b1)Ara](3-a1)Gal(2-b1)Ara <=> UDP + Hyp(4-b1)Ara[(2-b1)Ara](3-a1)Gal(2-b1)Ara(2-a1)Gal (rxn35324)
- UDP-galactose + Hyp(4-b1)Ara(2-b1)Ara(2-b1)Ara <=> UDP + Hyp(4-b1)Ara(2-b1)Ara(2-b1)Ara(2-a1)Gal (rxn35325)
- UDP-galactose + Hyp(4-b1)Ara[(2-b1)Ara](3-a1)Gal(2-b1)Ara <=> UDP + Hyp(4-b1)Ara[(2-b1)Ara(2-a1)Gal](3-a1)Gal(2-b1)Ara (rxn35326)
- UDP-galactose + Hyp(4-b1)Ara(2-b1)Ara(2-a1)Gal <=> UDP + Hyp(4-b1)Ara(2-b1)Ara[(2-a1)Gal](3-a1)Gal (rxn35327)
- UDP-galactose + Hyp(4-b1)Ara(2-b1)Ara(2-a1)Gal(5-b1)Ara <=> UDP + Hyp(4-b1)Ara[(2-b1)Ara(2-a1)Gal(2-b1)Ara](3-a1)Gal (rxn35328)
- UDP-galactose + Hyp(4-b1)Ara(2-b1)Ara <=> UDP + Hyp(4-b1)Ara[(2-b1)Ara](3-a1)Gal (rxn35330)
- UDP-galactose + Hyp(4-b1)Ara(2-b1)Ara(2-b1)Ara <=> UDP + Hyp(4-b1)Ara(2-b1)Ara[(2-b1)Ara](3-a1)Gal (rxn35331)
- UDP-galactose + trans-4-Hydroxy-L-proline <=> UDP + Hyp(4-a1)Gal (rxn35333)
- UDP-galactose + 1,2-(9Z,12Z-octadecadienoyl)-3-O-beta-D-galactosyl-sn-glycerol <=> UDP + H+ + 1,2-(9Z,12Z-octadecadienoyl)-3-O-[alpha-D-galactosyl-(1->6)-O-beta-D-galactosyl]-sn-glycerol (rxn37848)
- UDP-galactose + 1-(9Z,12Z-octadecadienoyl)-2-(9Z,12Z,15Z-octadecatrienoyl)-3-O-beta-D-galactosyl-sn-glycerol <=> UDP + H+ + 1-(9Z,12Z-octadecenoyl)-2-(9Z,12Z,15Z-octadecatrienoyl)-3-O-[alpha-D-galactosyl-(1->6)-O-beta-D-galactosyl]-sn-glycerol (rxn37849)
- UDP-galactose + 1-18:3-2-18:2-monogalactosyldiacylglycerol <=> UDP + H+ + 1-18:3-2-18:2-digalactosyldiacylglycerol (rxn37850)
- UDP-galactose + 1,2-(9Z,12Z,15Z-octadecatrienoyl)-3-O-beta-D-galactosyl-sn-glycerol <=> UDP + H+ + 1,2-(9Z,12Z,15Z-octadecatrienoyl)-3-O-[alpha-D-galactosyl-(1->6)-O-beta-D-galactosyl]-sn-glycerol (rxn37851)
- UDP-galactose + Xyloglucans-Xylose <=> UDP + Xyloglucans-Galactose (rxn38478)
- UDP-galactose + 1-(9Z-octadecenoyl)-2-hexadecanoyl-3-O-beta-D-galactosyl-sn-glycerol <=> UDP + 3 H+ + 1-18:2-2-16:0-digalactosyldiacylglycerol (rxn38912, EC 2.4.1.241)
- UDP-galactose + 1-(9Z-octadecenoyl)-2-hexadecanoyl-3-O-beta-D-galactosyl-sn-glycerol <=> UDP + 5 H+ + 1-18:3-2-16:0-digalactosyldiacylglycerol (rxn38913, EC 2.4.1.241)
- UDP-galactose + 1-(9Z-octadecenoyl)-2-hexadecanoyl-3-O-beta-D-galactosyl-sn-glycerol <=> UDP + 3 H+ + 1-16:0-2-18:2-digalactosyldiacylglycerol (rxn38914, EC 2.4.1.241)
- UDP-galactose + 1-(9Z-octadecenoyl)-2-hexadecanoyl-3-O-beta-D-galactosyl-sn-glycerol <=> UDP + 5 H+ + 1-16:0-2-18:3-digalactosyldiacylglycerol (rxn38915, EC 2.4.1.241)
- UDP-galactose + H+ + 1-(9Z-octadecenoyl)-2-(7Z-hexadecenoyl)-3-O-beta-D-galactosyl-sn-glycerol, <=> UDP + 1-18:1-2-16:0-digalactosyldiacylglycerol (rxn38916, EC 2.4.1.241)
- UDP-galactose + 1-(9Z-octadecenoyl)-2-(7Z-hexadecenoyl)-3-O-beta-D-galactosyl-sn-glycerol, <=> UDP + H+ + 1-18:2-2-16:0-digalactosyldiacylglycerol (rxn38917, EC 2.4.1.241)
- UDP-galactose + 1-(9Z-octadecenoyl)-2-(7Z-hexadecenoyl)-3-O-beta-D-galactosyl-sn-glycerol, <=> UDP + 3 H+ + 1-18:3-2-16:0-digalactosyldiacylglycerol (rxn38918, EC 2.4.1.241)
- UDP-galactose + 1-(9Z-octadecenoyl)-2-(7Z-hexadecenoyl)-3-O-beta-D-galactosyl-sn-glycerol, <=> UDP + H+ + 1-16:0-2-18:2-digalactosyldiacylglycerol (rxn38919, EC 2.4.1.241)
- UDP-galactose + 1-(9Z-octadecenoyl)-2-(7Z-hexadecenoyl)-3-O-beta-D-galactosyl-sn-glycerol, <=> UDP + 3 H+ + 1-16:0-2-18:3-digalactosyldiacylglycerol (rxn38920, EC 2.4.1.241)
- UDP-galactose + 3 H+ + 1-(9Z,12Z-octadecadienoyl)-2-(7Z,10Z-hexadecadienoyl)-3-O-beta-D-galactosyl-sn-glycerol <=> UDP + 1-18:2-2-16:0-digalactosyldiacylglycerol (rxn38922, EC 2.4.1.241)
- UDP-galactose + H+ + 1-(9Z,12Z-octadecadienoyl)-2-(7Z,10Z-hexadecadienoyl)-3-O-beta-D-galactosyl-sn-glycerol <=> UDP + 1-18:3-2-16:0-digalactosyldiacylglycerol (rxn38923, EC 2.4.1.241)
- UDP-galactose + 3 H+ + 1-(9Z,12Z-octadecadienoyl)-2-(7Z,10Z-hexadecadienoyl)-3-O-beta-D-galactosyl-sn-glycerol <=> UDP + 1-16:0-2-18:2-digalactosyldiacylglycerol (rxn38924, EC 2.4.1.241)
- UDP-galactose + H+ + 1-(9Z,12Z-octadecadienoyl)-2-(7Z,10Z-hexadecadienoyl)-3-O-beta-D-galactosyl-sn-glycerol <=> UDP + 1-16:0-2-18:3-digalactosyldiacylglycerol (rxn38925, EC 2.4.1.241)
- UDP-galactose + 9 H+ + 1-(9Z,12Z,15Z-octadecatrienoyl)-2-(7Z,10Z,13Z-hexadecatrienoyl)-3-O-beta-D-galactosyl-sn-glycerol => UDP + 1-18:1-2-16:0-digalactosyldiacylglycerol (rxn38926, EC 2.4.1.241)
- UDP-galactose + H+ + 1-(9Z,12Z-octadecadienoyl)-2-hexadecanoyl-3-O-beta-D-galactosyl-sn-glycerol <=> UDP + 1-18:1-2-16:0-digalactosyldiacylglycerol (rxn38931, EC 2.4.1.241)
- UDP-galactose + 1-(9Z,12Z-octadecadienoyl)-2-hexadecanoyl-3-O-beta-D-galactosyl-sn-glycerol <=> UDP + 3 H+ + 1-18:3-2-16:0-digalactosyldiacylglycerol (rxn38932, EC 2.4.1.241)
- UDP-galactose + 1-(9Z,12Z-octadecadienoyl)-2-hexadecanoyl-3-O-beta-D-galactosyl-sn-glycerol <=> UDP + H+ + 1-16:0-2-18:2-digalactosyldiacylglycerol (rxn38933, EC 2.4.1.241)
- UDP-galactose + 1-(9Z,12Z-octadecadienoyl)-2-hexadecanoyl-3-O-beta-D-galactosyl-sn-glycerol <=> UDP + 3 H+ + 1-16:0-2-18:3-digalactosyldiacylglycerol (rxn38934, EC 2.4.1.241)
- UDP-galactose + 3 H+ + 1-(9Z,12Z,15Z-octadecatrienoyl)-2-hexadecanoyl-3-O-beta-D-galactosyl-sn-glycerol <=> UDP + 1-18:1-2-16:0-digalactosyldiacylglycerol (rxn38935, EC 2.4.1.241)
- UDP-galactose + H+ + 1-(9Z,12Z,15Z-octadecatrienoyl)-2-hexadecanoyl-3-O-beta-D-galactosyl-sn-glycerol <=> UDP + 1-18:2-2-16:0-digalactosyldiacylglycerol (rxn38936, EC 2.4.1.241)
- UDP-galactose + H+ + 1-(9Z,12Z,15Z-octadecatrienoyl)-2-hexadecanoyl-3-O-beta-D-galactosyl-sn-glycerol <=> UDP + 1-16:0-2-18:2-digalactosyldiacylglycerol (rxn38937, EC 2.4.1.241)
- UDP-galactose + 1-(9Z,12Z,15Z-octadecatrienoyl)-2-hexadecanoyl-3-O-beta-D-galactosyl-sn-glycerol <=> UDP + H+ + 1-16:0-2-18:3-digalactosyldiacylglycerol (rxn38938, EC 2.4.1.241)
- UDP-galactose + 3 H+ + 1-(9Z,12Z-octadecadienoyl)-2-(7Z-hexadecenoyl)-3-O-beta-D-galactosyl-sn-glycerol <=> UDP + 1-18:1-2-16:0-digalactosyldiacylglycerol (rxn38939, EC 2.4.1.241)
- UDP-galactose + H+ + 1-(9Z,12Z-octadecadienoyl)-2-(7Z-hexadecenoyl)-3-O-beta-D-galactosyl-sn-glycerol <=> UDP + 1-18:2-2-16:0-digalactosyldiacylglycerol (rxn38940, EC 2.4.1.241)
- UDP-galactose + 1-(9Z,12Z-octadecadienoyl)-2-(7Z-hexadecenoyl)-3-O-beta-D-galactosyl-sn-glycerol <=> UDP + H+ + 1-18:3-2-16:0-digalactosyldiacylglycerol (rxn38941, EC 2.4.1.241)
- UDP-galactose + H+ + 1-(9Z,12Z-octadecadienoyl)-2-(7Z-hexadecenoyl)-3-O-beta-D-galactosyl-sn-glycerol <=> UDP + 1-16:0-2-18:2-digalactosyldiacylglycerol (rxn38942, EC 2.4.1.241)
- UDP-galactose + 1-(9Z,12Z-octadecadienoyl)-2-(7Z-hexadecenoyl)-3-O-beta-D-galactosyl-sn-glycerol <=> UDP + H+ + 1-16:0-2-18:3-digalactosyldiacylglycerol (rxn38943, EC 2.4.1.241)
- UDP-galactose + 3 H+ + 1-(9Z,12Z,15Z-octadecatrienoyl)-2-(7Z-hexadecenoyl)-3-O-beta-D-galactosyl-sn-glycerol <=> UDP + 1-18:2-2-16:0-digalactosyldiacylglycerol (rxn38945, EC 2.4.1.241)
- UDP-galactose + H+ + 1-(9Z,12Z,15Z-octadecatrienoyl)-2-(7Z-hexadecenoyl)-3-O-beta-D-galactosyl-sn-glycerol <=> UDP + 1-18:3-2-16:0-digalactosyldiacylglycerol (rxn38946, EC 2.4.1.241)
- UDP-galactose + 3 H+ + 1-(9Z,12Z,15Z-octadecatrienoyl)-2-(7Z-hexadecenoyl)-3-O-beta-D-galactosyl-sn-glycerol <=> UDP + 1-16:0-2-18:2-digalactosyldiacylglycerol (rxn38947, EC 2.4.1.241)
- UDP-galactose + H+ + 1-(9Z,12Z,15Z-octadecatrienoyl)-2-(7Z-hexadecenoyl)-3-O-beta-D-galactosyl-sn-glycerol <=> UDP + 1-16:0-2-18:3-digalactosyldiacylglycerol (rxn38948, EC 2.4.1.241)
- UDP-galactose + 3 H+ + 1-(9Z-octadecenoyl)-2-(7Z,10Z-hexadecadienoyl)-3-O-beta-D-galactosyl-sn-glycerol <=> UDP + 1-18:1-2-16:0-digalactosyldiacylglycerol (rxn38949, EC 2.4.1.241)
- UDP-galactose + H+ + 1-(9Z-octadecenoyl)-2-(7Z,10Z-hexadecadienoyl)-3-O-beta-D-galactosyl-sn-glycerol <=> UDP + 1-18:2-2-16:0-digalactosyldiacylglycerol (rxn38950, EC 2.4.1.241)
- UDP-galactose + 1-(9Z-octadecenoyl)-2-(7Z,10Z-hexadecadienoyl)-3-O-beta-D-galactosyl-sn-glycerol <=> UDP + H+ + 1-18:3-2-16:0-digalactosyldiacylglycerol (rxn38951, EC 2.4.1.241)
- UDP-galactose + H+ + 1-(9Z-octadecenoyl)-2-(7Z,10Z-hexadecadienoyl)-3-O-beta-D-galactosyl-sn-glycerol <=> UDP + 1-16:0-2-18:2-digalactosyldiacylglycerol (rxn38952, EC 2.4.1.241)
- UDP-galactose + 1-(9Z-octadecenoyl)-2-(7Z,10Z-hexadecadienoyl)-3-O-beta-D-galactosyl-sn-glycerol <=> UDP + H+ + 1-16:0-2-18:3-digalactosyldiacylglycerol (rxn38953, EC 2.4.1.241)
- UDP-galactose + 3 H+ + 1-(9Z,12Z,15Z-octadecatrienoyl)-2-(7Z,10Z-hexadecadienoyl)-3-O-beta-D-galactosyl-sn-glycerol <=> UDP + 1-18:3-2-16:0-digalactosyldiacylglycerol (rxn38956, EC 2.4.1.241)
- UDP-galactose + 3 H+ + 1-(9Z,12Z,15Z-octadecatrienoyl)-2-(7Z,10Z-hexadecadienoyl)-3-O-beta-D-galactosyl-sn-glycerol <=> UDP + 1-16:0-2-18:3-digalactosyldiacylglycerol (rxn38958, EC 2.4.1.241)
- UDP-galactose + 3 H+ + 1-(9Z-octadecenoyl)-2-(7Z,10Z,13Z-hexadecatrienoyl)-3-O-beta-D-galactosyl-sn-glycerol <=> UDP + 1-18:2-2-16:0-digalactosyldiacylglycerol (rxn38960, EC 2.4.1.241)
- UDP-galactose + H+ + 1-(9Z-octadecenoyl)-2-(7Z,10Z,13Z-hexadecatrienoyl)-3-O-beta-D-galactosyl-sn-glycerol <=> UDP + 1-18:3-2-16:0-digalactosyldiacylglycerol (rxn38961, EC 2.4.1.241)
- UDP-galactose + 3 H+ + 1-(9Z-octadecenoyl)-2-(7Z,10Z,13Z-hexadecatrienoyl)-3-O-beta-D-galactosyl-sn-glycerol <=> UDP + 1-16:0-2-18:2-digalactosyldiacylglycerol (rxn38962, EC 2.4.1.241)
- UDP-galactose + H+ + 1-(9Z-octadecenoyl)-2-(7Z,10Z,13Z-hexadecatrienoyl)-3-O-beta-D-galactosyl-sn-glycerol <=> UDP + 1-16:0-2-18:3-digalactosyldiacylglycerol (rxn38963, EC 2.4.1.241)
- UDP-galactose + 3 H+ + 1-(9Z,12Z-octadecadienoyl)-2-(7Z,10Z,13Z-hexadecatrienoyl)-3-O-beta-D-galactosyl-sn-glycerol <=> UDP + 1-18:3-2-16:0-digalactosyldiacylglycerol (rxn38966, EC 2.4.1.241)
- UDP-galactose + 3 H+ + 1-(9Z,12Z-octadecadienoyl)-2-(7Z,10Z,13Z-hexadecatrienoyl)-3-O-beta-D-galactosyl-sn-glycerol <=> UDP + 1-16:0-2-18:3-digalactosyldiacylglycerol (rxn38968, EC 2.4.1.241)
- H2O + UDP-galactose => 2 H+ + Glucose-1-phosphate + UMP (rxn38996, EC 3.6.1.45)
- UDP-galactose + di-trans,poly-cis-Undecaprenyl phosphate <=> UMP + alpha-D-Galactosyl-diphosphoundecaprenol (rxn39303)
- UDP-galactose + 1,2-Diacyl-sn-glycerol <=> UDP + H+ + MGDG (rxn39355)
- UDP-galactose + MGDG <=> UDP + H+ + 2,3-Di-O-acyl-1-O-(6-O-alpha-D-galactosyl-beta-D-galactosyl)-D- glycerol (rxn39462)
- UDP-galactose + (Gal)3(GalNAc)1(Glc)1(GlcNAc)1(Cer)1 <=> UDP + (Gal)4(GalNAc)1(Glc)1(GlcNAc)1(Cer)1 (rxn39516)
- UDP-galactose + Tn antigen <=> UDP + D-Galactosyl-3-(N-acetyl-beta-D-galactosaminyl)-L-serine (rxn39521)
- UDP-galactose + (Xyl)1(Ser)1 <=> UDP + (Gal)1(Xyl)1(Ser)1 (rxn39535)
- UDP-galactose + (Gal)1(Xyl)1(Ser)1 <=> UDP + (Gal)2(Xyl)1(Ser)1 (rxn39536)
- UDP-galactose + GT2 <=> UDP + GT1c (rxn39552)
- UDP-galactose + LacCer <=> UDP + Globotriaosylceramide (rxn39558)
- UDP-galactose + Globoside <=> UDP + Galactosylgloboside (rxn39561)
- UDP-galactose + Lc3Cer <=> UDP + Lc4Cer (rxn39570)
- UDP-galactose + Lc4Cer <=> UDP + nLc5Cer (rxn39571)
- 2 UDP-galactose + (GlcNAc)4(LFuc)1(Man)3(Asn)1 <=> 2 UDP + (Gal)2(GlcNAc)4(LFuc)1(Man)3(Asn)1 (rxn39579)
- UDP-galactose + (Gal)3(Glc)1(GlcNAc)3(Cer)1 <=> UDP + iso-nLc8Cer (rxn39588)
- UDP-galactose + IV2Fuc-nLc4Cer <=> UDP + Type II B antigen (rxn39591)
- UDP-galactose + nLc5Cer <=> UDP + nLc6Cer (rxn39593)
- UDP-galactose + nLc7Cer <=> UDP + nLc8Cer (rxn39606)
- UDP-galactose + N-Acetyllactosamine <=> UDP + Linear B type 2 trisaccharide (rxn39619)
- UDP-galactose + IV2Fuc-Lc4Cer <=> UDP + Type IB glycolipid (rxn39631)
- UDP-galactose + Lc4Cer <=> UDP + (Gal)3(Glc)1(GlcNAc)1(Cer)1 (rxn39632)
- UDP-galactose + VI2Fuc-nLc6 <=> UDP + (Gal)4(Glc)1(GlcNAc)2(LFuc)1(Cer)1 (rxn39643)
- UDP-galactose + (Gal)3(GalNAc)1(Glc)1(GlcNAc)2(LFuc)1(Cer)1 <=> UDP + (Gal)4(GalNAc)1(Glc)1(GlcNAc)2(LFuc)1(Cer)1 (rxn39645)
- UDP-galactose + Type II A antigen <=> UDP + (Gal)3(GalNAc)1(Glc)1(GlcNAc)1(LFuc)1(Cer)1 (rxn39648)
- UDP-galactose <=> UDP + (Gal)1(*)2 (rxn39653)
- UDP-galactose + Cerebroside <=> UDP + Ga2-Cer (rxn39664)
- UDP-galactose + Kaempferol => UDP + H+ + Trifolin (rxn39775)
- UDP-galactose + (Gal)1(GalNAc)1(GlcNAc)1(Ser/Thr)1 <=> UDP + (Gal)2(GalNAc)1(GlcNAc)1(Ser/Thr)1 (rxn39836)
- UDP-galactose + (GalNAc)1(GlcNAc)1(Ser/Thr)1 <=> UDP + (Gal)1(GalNAc)1(GlcNAc)1(Ser/Thr)1 (rxn39844)
- UDP-galactose + (GlcNAc)1(LFuc)1(Ser/Thr)1 <=> UDP + (Gal)1(GlcNAc)1(LFuc)1(Ser/Thr)1 (rxn39940)
- UDP-galactose + (GlcNAc)3(LFuc)1(Man)3(Asn)1 <=> UDP + (Gal)1(GlcNAc)3(LFuc)1(Man)3(Asn)1 (rxn39951)
- UDP-galactose + Ceramidetrihexoside <=> UDP + H+ + D-Galactosyl-1,4-N-acetyl-beta-D-glucosaminyl-1,3-beta-D-galactosyl- 1,4-beta-D-glucosylceramide (rxn39956)
- UDP-galactose + IdB 1027 <=> UDP + Cyanidin 3-O-galactoside (rxn40097, EC 2.4.1.294)
- UDP-galactose + Undecaprenyl diphospho N-acetyl-glucosamine <=> UDP + H+ + beta-D-Gal-(1->3)-alpha-D-GlcNAc-diphospho-ditrans,octacis-undecaprenol (rxn40230, EC 2.4.1.303)
- UDP-galactose + Undecaprenyl diphospho N-acetyl-glucosamine <=> UDP + H+ + beta-D-Gal-(1->4)-alpha-D-GlcNAc-diphospho-ditrans,octacis-undecaprenol (rxn40231, EC 2.4.1.304)
- UDP-galactose + alpha-D-GalNAc-(1->3)-alpha-D-GalNAc-diphospho-ditrans,octacis-undecaprenol <=> UDP + H+ + beta-D-Gal-(1->3)-alpha-D-GalNAc-(1->3)-alpha-D-GalNAc-diphospho-ditrans,octacis-undecaprenol (rxn40234, EC 2.4.1.307)